Pathway: GDP-alpha-D-mannose biosynthesis
Organism: Schizosaccharomyces pombe (strain 972 / ATCC 24843) (Fission yeast)

Class: Nucleotide-sugar biosynthesis

Sub-pathway: alpha-D-mannose 1-phosphate from D-fructose 6-phosphate
Step 1 of 2: Mannose-6-phosphate isomerase, gene pmi40, UniProt O43014, EC 5.3.1.8
  D-mannose 6-phosphate = D-fructose 6-phosphate [RHEA:12356]
  Cofactors: Zn(2+)
  Location: Cytoplasm. Nucleus
  Function: Involved in the synthesis of the GDP-mannose and dolichol-phosphate-mannose required for a number of critical mannosyl transfer reactions.
Step 2 of 2: Phosphomannomutase, gene pmm1, UniProt Q9UTJ2, EC 5.4.2.8
  alpha-D-mannose 1-phosphate = D-mannose 6-phosphate [RHEA:11140]
  Location: Cytoplasm

Sub-pathway: GDP-alpha-D-mannose from alpha-D-mannose 1-phosphate (GTP route)
Step 1 of 1: Probable mannose-1-phosphate guanyltransferase, gene SPBC13G1.02, UniProt O60064, EC 2.7.7.13
  alpha-D-mannose 1-phosphate + GTP + H(+) = GDP-alpha-D-mannose + diphosphate [RHEA:15229]
  Location: Cytoplasm. Nucleus
Step 1 of 1: Mannose-1-phosphate guanyltransferase, gene mpg1, UniProt O74484, EC 2.7.7.13
  alpha-D-mannose 1-phosphate + GTP + H(+) = GDP-alpha-D-mannose + diphosphate [RHEA:15229]
  Location: Cytoplasm
  Function: Involved in cell wall synthesis where it is required for glycosylation. Involved in cell cycle progression through cell-size checkpoint. Required for the correct assembly of the septum.
